L-Threonine Degradation to Methylglyoxal (SMP0002118, PW002106)

Organism: Escherichia coli
Category: Metabolite Pathway / Metabolic

Description:
L-threonine is degrade into methylglyoxal (pyruvaldehyde) by first reacting with a NDA dependent threonine dehydrogenase resulting in the release of a hydrogen ion, an NADH and a 2-amino-3-oxobutanoate. The latter compound reacts spontaneously with a hydrogen ion resulting in the release of a carbon dioxide and a aminoacetone. The aminoacetone in turn reacts with an oxygen and a water molecule through an aminoacetone oxidase resulting in the release of a hydrogen peroxide, ammonium and a methylglyoxal which can then be incorporated in the methylglyoxal degradation pathways.

Reactions and transport:
1. NAD + L-Threonine => NADH + Hydrogen Ion + L-2-Amino-3-oxobutanoic acid; catalysed by threonine dehydrogenase (tdh); EC 1.1.1.103
2. Hydrogen Ion + L-2-Amino-3-oxobutanoic acid => Carbon dioxide + Aminoacetone; spontaneous
3. Water + Oxygen + Aminoacetone => Pyruvaldehyde + Hydrogen peroxide + Ammonium; catalysed by copper-containing amine oxidase (tynA)

Proteins:
L-threonine 3-dehydrogenase (tdh, P07913); Primary amine oxidase (tynA, P46883)

Metabolites:
Aminoacetone; Ammonium; Carbon dioxide; Hydrogen Ion; Hydrogen peroxide; L-2-Amino-3-oxobutanoic acid; L-Threonine; NAD; NADH; Oxygen; Pyruvaldehyde; Water

References:
PMID 6413491, PMID 11559049, PMID 13820014, PMID 4362743, PMID 5721463, PMID 4292865, PMID 3920199, PMID 12097162, PMID 15489434, PMID 355220, PMID 8920635, PMID 334738, PMID 4292837, PMID 6833209, PMID 12730324, PMID 4583203, PMID 2115866, PMID 13405870, PMID 4986871, PMID 4334917, PMID 2647748, PMID 8041620, PMID 9278503, PMID 8591028, PMID 8647101, PMID 9097039